EC 5.1.3.5: UDP-arabinose 4-epimerase (BRENDA)
Reaction: UDP-L-arabinose = UDP-D-xylose
Class: Isomerases > Racemases and epimerases > Acting on carbohydrates and derivatives
Synonyms: Epimerase, uridine diphosphoarabinose, Uridine diphosphoarabinose epimerase, UDP arabinose epimerase, Uridine 5'-diphosphate-D-xylose 4-epimerase, UDP-D-xylose 4-epimerase, UDP-arabinose 4-epimerase, UDP xylose-4-epimerase 1, UDP-xylose 4-epimerase, UDP-Xyl 4-epimerase, PsUGE1, AtUGE1, AtUGE2, AtUGE3, AtUGE4, AtUGE5, Uxe, UDP-alpha-D-xylose 4-epimerase, UXE3, UXE1, UXE2
KEGG pathways: Amino sugar and nucleotide sugar metabolism
MetaCyc pathways: UDP-beta-L-arabinose biosynthesis I (from UDP-alpha-D-xylose)

Fan, D.F.; Feingold, D.S. Nucleoside diphosphate-sugar 4-epimerase. II. Uridine diphosphate arabinose 4-epimerase of wheat germ (1970), Plant Physiol., 46, 592-595.
Organisms: Triticum aestivum
Substrates and products: UDP-D-xylose -> UDP-L-arabinose (r)
Inhibitors (-): p-chloromercuriphenylsulfonate (inhibition is reversed by Cys)
KM: 0.5 mM for UDP-L-arabinose; 1.5 mM for UDP-D-xylose
Source tissue: germ
Post-translational modification: approximately 3% w/w of the protein consists of fatty acids
pH optimum: 8
pH range: 6-10 (6: about 30% of maximal activity, 10: about 40% of maximal activity)
Thermal stability: 50 °C (1 min, 80% loss of activity)
Storage: 0-4°C, stable for at least 3 weeks, 50% loss of activity after 2 months

Dalessandro, G.; Northcote, D.H. Changes in enzymic activities of UDP-D-glucuronate decarboxylase and UDP-D-xylose 4-epimerase during cell division and xylem differentiation in cultured explants of Jerusalem artichoke (1977), Phytochemistry, 16, 853-859.
Organisms: Helianthus tuberosus
Substrates and products: UDP-D-xylose -> UDP-L-arabinose
Inhibitors (-): p-hydroxymercuribenzoate
KM: 0.16 mM for UDP-D-xylose
Source tissue: parenchyma

Dalessandro, G.; Northcote, D.H. Changes in enzymic activities of nucleoside diphosphate sugar interconversions during differentiation of cambium to xylem in pine and fir (1977), Biochem. J., 162, 281-288.
Organisms: Abies grandis, Pinus sylvestris
Substrates and products: UDP-D-xylose -> UDP-L-arabinose [Pinus sylvestris, Abies grandis]
Source tissue: cambium (differentiating and differentiated) [Pinus sylvestris, Abies grandis]; cambium (activity decreases from cambium to xylem) [Pinus sylvestris]; cambium (activity is slightly greater in xylem than in cambium) [Abies grandis]; xylem (differentiating and differentiated) [Pinus sylvestris, Abies grandis]; xylem (activity decreases from cambium to xylem) [Pinus sylvestris]; xylem (activity is slightly greater in xylem than in cambium) [Abies grandis]

Dalessandro, G.; Northcote, D.H. Changes in enzymic activities of nucleoside diphosphate sugar interconversions during differentiation of cambium to xylem in sycamore and poplar (1977), Biochem. J., 162, 267-279.
Organisms: Acer pseudoplatanus, Populus x canadensis
Natural substrates and products: at the final stage of the differentiation of cambium to xylem there is a decrease in activity. Changes are correlated with the differences observed in the chemical composition of the cell wall during development [Populus x canadensis, Acer pseudoplatanus]
Substrates and products: UDP-D-xylose -> UDP-L-arabinose [Populus x canadensis, Acer pseudoplatanus]
Source tissue: cambium (at the final stage of the differentiation of cambium to xylem there is a decrease in activity) [Populus x canadensis, Acer pseudoplatanus]; phloem [Populus x canadensis]; xylem (differentiating and differentiated) [Populus x canadensis, Acer pseudoplatanus]; xylem (at the final stage of the differentiation of cambium to xylem there is a decrease in activity) [Populus x canadensis, Acer pseudoplatanus]

Feingold, D.S.; Neufeld, E.F.; Hassid, W.Z. The 4-epimerization and decarboxylation of uridine diphosphate D-glucuronic acid by extracts from Phaseolus aureus seedlings (1960), J. Biol. Chem., 235, 910-913.
Organisms: Vigna radiata var. radiata
Substrates and products: UDP-D-xylose -> UDP-L-arabinose
Source tissue: seedling

Hamann, T.; Bennett, M.; Mansfield, J.; Somerville, C. Identification of cell-wall stress as a hexose-dependent and osmosensitive regulator of plant responses (2009), Plant J., 57, 1015-1026.
Organisms: Arabidopsis thaliana
Source tissue: seedling (following cellulose biosynthesis inhibition, activation of a UDP-D-xylose 4-epimerase gene correlates with increases in arabinose and uronic acid content in seedling cell walls)

Siddique, S.; Endres, S.; Atkins, J.M.; Szakasits, D.; Wieczorek, K.; Hofmann, J.; Blaukopf, C.; Urwin, P.E.; Tenhaken, R.; Grundler, F.M.; Kreil, D.P.; Bohlmann, H. Myo-inositol oxygenase genes are involved in the development of syncytia induced by Heterodera schachtii in Arabidopsis roots (2009), New Phytol., 184, 457-472.
Organisms: Arabidopsis thaliana
Protein: At2g34850 (O64749), At5g44480 (Q9FI17), MUR4 (Q9SA77), At4g20460 (Q9SUN3) (At2g34850 (O64749): syncytia induced by nematode Heterodera schachtii; At5g44480 (Q9FI17): syncytia induced by nematode Heterodera schachtii; MUR4 (Q9SA77): syncytia induced by nematode Heterodera schachtii; At4g20460 (Q9SUN3): syncytia induced by nematode Heterodera schachtii)
Source tissue: root; seedling
Cloning: expression in Agrobacterium tumefaciens
Names used: UDP xylose-4-epimerase 1

Kotake, T.; Takata, R.; Verma, R.; Takaba, M.; Yamaguchi, D.; Orita, T.; Kaneko, S.; Matsuoka, K.; Koyama, T.; Reiter, W.D.; Tsumuraya, Y. Bifunctional cytosolic UDP-glucose 4-epimerases catalyse the interconversion between UDP-D-xylose and UDP-L-arabinose in plants (2009), Biochem. J., 424, 169-177.
Organisms: Arabidopsis thaliana, Pisum sativum
Protein: UGE1 (Q42605), UGE3 (Q8LDN8), UGE4 (Q9C7W7), UGE5 (Q9SN58), UGE2 (Q9T0A7) [Arabidopsis thaliana]; UGE1 (B0M3E8) [Pisum sativum]
Natural substrates and products: UDP-D-xylose <=> UDP-L-arabinose [Arabidopsis thaliana, Pisum sativum]
Metals and ions: Al3+ (activity of enzyme towards UDP-xylose is 15.5 U/mg protein at a metal concentration of 1 mM) [Pisum sativum]; Ba2+ (activity of enzyme towards UDP-xylose is 23.0 U/mg protein at a metal concentration of 1 mM) [Pisum sativum]; Ca2+ (activity of enzyme towards UDP-xylose is 20.2 U/mg protein at a metal concentration of 1 mM) [Pisum sativum]; Co2+ (activity of enzyme towards UDP-xylose is 18.6 U/mg protein at a metal concentration of 1 mM) [Pisum sativum]; Cu2+ (activity of enzyme towards UDP-xylose is 13.9 U/mg protein at a metal concentration of 1 mM) [Pisum sativum]; Fe3+ (activity of enzyme towards UDP-xylose is 12.1 U/mg protein at a metal concentration of 1 mM) [Pisum sativum]; Hg2+ (1 mM Hg2+ abolishes enzyme function entirely) [Pisum sativum]; Li+ (activity of enzyme towards UDP-xylose is 18.1 U/mg protein at a metal concentration of 1 mM) [Pisum sativum]; Mg2+ (activity of enzyme towards UDP-xylose is 21.3 U/mg protein at a metal concentration of 1 mM) [Pisum sativum]; Mn2+ (activity of enzyme towards UDP-xylose is 15.5 U/mg protein at a metal concentration of 1 mM) [Pisum sativum]; Zn2+ (activity of enzyme towards UDP-xylose is 10.2 U/mg protein at a metal concentration of 1 mM) [Pisum sativum]
KM: 0.015 mM for UDP-D-xylose (50 mM Tris-HCl buffer (pH 8.6), 0.1 mM NAD+, 1 mM UDP-sugar and enzyme) [Pisum sativum]; 0.016 mM for UDP-L-arabinose (50 mM Tris-HCl buffer (pH 8.6), 0.1 mM NAD+, 1 mM UDP-sugar and enzyme) [Pisum sativum]; 0.16 mM for UDP-D-xylose (recombinant Arabidopsis thaliana enzyme, UDP-Xyl 4-epimerase activity is monitored by an end-point assay containing 0.1-5.0 mM UDP-xylose, 100 mM glycine/NaOH (pH 8.6)) [Arabidopsis thaliana]; 0.32 mM for UDP-D-xylose (recominant Arabidopsis thaliana enzyme UGE3, UDP-Xyl 4-epimerase activity is monitored by an end-point assay containing 0.1-5.0 mM UDP-xylose, 100 mM glycine/NaOH (pH 8.6)) [Arabidopsis thaliana]; 0.34 mM for UDP-D-xylose (recombinant Arabidopsis thaliana enzyme UGE2, UDP-Xyl 4-epimerase activity is monitored by an end-point assay containing 0.1-5.0 mM UDP-xylose, 100 mM glycine/NaOH (pH 8.6)) [Arabidopsis thaliana]; 0.42 mM for UDP-D-xylose (recombinant Arabidopsis thaliana enzyme UGE4, UDP-Xyl 4-epimerase activity is monitored by an end-point assay containing 0.1-5.0 mM UDP-xylose, 100 mM glycine/NaOH (pH 8.6)) [Arabidopsis thaliana]; 0.43 mM for UDP-D-xylose (recombinant Arabidopsis thaliana enzyme UGE1, UDP-Xyl 4-epimerase activity is monitored by an end-point assay containing 0.1-5.0 mM UDP-xylose, 100 mM glycine/NaOH (pH 8.6)) [Arabidopsis thaliana]
kcat: 0.2 s-1 for UDP-D-xylose (recombinant Arabidopsis thaliana enzyme) [Arabidopsis thaliana]; 0.4 s-1 for UDP-D-xylose (recombinant Arabidopsis thaliana enzyme) [Arabidopsis thaliana]; 0.5 s-1 for UDP-D-xylose (recombinant Arabidopsis thaliana enzyme) [Arabidopsis thaliana]; 13 s-1 for UDP-D-xylose (recominant Arabidopsis thaliana enzyme UGE3) [Arabidopsis thaliana]; 19 s-1 for UDP-D-xylose (recombinant Arabidopsis thaliana enzyme UGE1) [Arabidopsis thaliana]
kcat/KM: 0.5 mM-1 s-1 for UDP-D-xylose (recombinant Arabidopsis thaliana enzyme UGE4, UDP-Xyl 4-epimerase activity is monitored by an end-point assay containing 0.1-5.0 mM UDP-xylose, 100 mM glycine/NaOH (pH 8.6)) [Arabidopsis thaliana]; 1.2 mM-1 s-1 for UDP-D-xylose (recombinant Arabidopsis thaliana enzyme, UDP-Xyl 4-epimerase activity is monitored by an end-point assay containing 0.1-5.0 mM UDP-xylose, 100 mM glycine/NaOH (pH 8.6)) [Arabidopsis thaliana]; 3.1 mM-1 s-1 for UDP-D-xylose (recominant Arabidopsis thaliana enzyme UGE5, UDP-Xyl 4-epimerase activity is monitored by an end-point assay containing 0.1-5.0 mM UDP-xylose, 100 mM glycine/NaOH (pH 8.6)) [Arabidopsis thaliana]; 40 mM-1 s-1 for UDP-D-xylose (recominant Arabidopsis thaliana enzyme UGE3, UDP-Xyl 4-epimerase activity is monitored by an end-point assay containing 0.1-5.0 mM UDP-xylose, 100 mM glycine/NaOH (pH 8.6)) [Arabidopsis thaliana]; 45 mM-1 s-1 for UDP-D-xylose (recombinant Arabidopsis thaliana enzyme UGE1, UDP-Xyl 4-epimerase activity is monitored by an end-point assay containing 0.1-5.0 mM UDP-xylose, 100 mM glycine/NaOH (pH 8.6)) [Arabidopsis thaliana]
Specific activity: 6.7 µmol/min/mg (native protein, substrate is UDP-arabinose) [Pisum sativum]; 6.7 µmol/min/mg (native protein, substrate is UDP-xylose) [Pisum sativum]; 16.7 µmol/min/mg (specific activity of recombinant enzyme in cell lysate after expression in Escherichia coli) [Pisum sativum]; 21.1 µmol/min/mg (recombinant Pisum protein, substrate is UDP-arabinose) [Pisum sativum]; 22.4 µmol/min/mg (recombinant Pisum protein, substrate is UDP-xylose) [Pisum sativum]; 38.9 µmol/min/mg (specific activity of recombinant enzyme after purification by a DEAE-sepharose FF column) [Pisum sativum]; 49 µmol/min/mg (specific activity of recombinant enzyme after purification by a Ni-sepharose colum) [Pisum sativum]
Function: physiological function (bifunctional cytosolic UDP-glucose 4-epimerase catalyses the interconversion between UDP-D-xylose and UDP-L-arabinose in plants) [Arabidopsis thaliana, Pisum sativum]
Localisation: cytosol [Arabidopsis thaliana, Pisum sativum]
Source tissue: sprout [Arabidopsis thaliana, Pisum sativum]
Molecular weight: 39000 Da (native Pisum sativum enzyme determined by SDS-PAGE) [Pisum sativum]; 41000 Da (recombinant enzyme after purification and thrombin digestion) [Pisum sativum]; 56000 Da (recombinant enzyme after purification on a chelating column) [Pisum sativum]
pH optimum: 8.6 (assay at) [Arabidopsis thaliana, Pisum sativum]
pH range: 8.5-9 (maximum activity of recombinant enzyme) [Pisum sativum]
Temperature optimum: 15 °C (maximum activity of recombinant enzyme) [Pisum sativum]; 25 °C (assay at) [Arabidopsis thaliana]; 30 °C (maximum activity of native enzyme) [Pisum sativum]
Thermal stability: 40 °C (recombinant Pisum enzyme loses both activities completely at temperatures higher than 40°C) [Pisum sativum]
Cloning: recombinant protein AtUGE1-5 is expressed in Escherichia coli with C-terminal His-tag [Arabidopsis thaliana]; recombinant protein is expressed in Escherichia coli [Pisum sativum]; recombinant protein is expressed in Escherichia coli with C-terminal His-tag [Arabidopsis thaliana]
Purification: purification of the native enzyme from pea sprouts by ion exchange chromatography and gel filtration, further purification on a hydroxyapatite column, purification of recombinant enzymes by ion exchange chromatography [Pisum sativum]; purification of the recombinant Arabidopsis enzyme by Ni-NTA affinity chromatography [Arabidopsis thaliana]
Names used: AtUGE1 [Arabidopsis thaliana]; AtUGE2 [Arabidopsis thaliana]; AtUGE3 [Arabidopsis thaliana]; AtUGE4 [Arabidopsis thaliana]; AtUGE5 [Arabidopsis thaliana]; PsUGE1 [Pisum sativum]; UDP-Xyl 4-epimerase [Arabidopsis thaliana, Pisum sativum]; UDP-xylose 4-epimerase [Arabidopsis thaliana, Pisum sativum]

Gu, X.; Lee, S.G.; Bar-Peled, M. Biosynthesis of UDP-xylose and UDP-arabinose in Sinorhizobium meliloti 1021: first characterization of a bacterial UDP-xylose synthase, and UDP-xylose 4-epimerase (2011), Microbiology, 157, 260-269.
Organisms: Sinorhizobium meliloti
Protein: SM_b20459 (Q92WA3)
Substrates and products: UDP-galactose, UDP-glucose, UDP-glucuronic acid, UDP-galacturonic acid, UDP-N-acetylglucosamine, and GDP-mannose are no substrates for the enzyme; UDP-alpha-D-xylopyranose <=> UDP-beta-L-arabinopyranose; UDP-D-xylopyranose <=> UDP-beta-L-arabinopyranose
Cofactors: NAD+
Metals and ions: metal ions are not required for enzyme activity
Inhibitors (-): the enzyme is fully active in the presence of EDTA and is not inhibited by NADH; UDP-galactose
KM: 0.31 mM for UDP-alpha-D-xylopyranose (apparent value, at 37°C, in 50 mM sodium phosphate, pH 7.6); 0.31 mM for UDP-D-xylopyranose (apparent value, at 37°C, in 50 mM sodium phosphate, pH 7.6)
kcat: 13 s-1 for UDP-alpha-D-xylopyranose (apparent value, at 37°C, in 50 mM sodium phosphate, pH 7.6); 13 s-1 for UDP-D-xylopyranose (apparent value, at 37°C, in 50 mM sodium phosphate, pH 7.6)
kcat/KM: 42.1 mM-1 s-1 for UDP-alpha-D-xylopyranose (apparent value, at 37°C, in 50 mM sodium phosphate, pH 7.6); 42.1 mM-1 s-1 for UDP-D-xylopyranose (apparent value, at 37°C, in 50 mM sodium phosphate, pH 7.6)
Subunits: homodimer (2 * 36700, calculated from amino acid sequence)
Molecular weight: 36700 Da (2 * 36700, calculated from amino acid sequence); 66000 Da (gel filtration)
pH optimum: 7.6 (in phosphate buffer)
Temperature optimum: 37 °C
Cloning: expressed in Escherichia coli
Purification: Ni-Sepharose column chromatography
Names used: UDP-xylose 4-epimerase; Uxe

Zhang, Q.; Shirley, N.J.; Burton, R.A.; Lahnstein, J.; Hrmova, M.; Fincher, G.B. The genetics, transcriptional profiles, and catalytic properties of UDP-alpha-D-xylose 4-epimerases from barley (2010), Plant Physiol., 153, 555-568.
Organisms: Hordeum vulgare
Protein: UXE3 (Q2LC81), UXE2 (Q2LC82), UXE1 (Q2LC83) (UXE3 (Q2LC81): isoform UXE3; UXE2 (Q2LC82): isoform UXE2; UXE1 (Q2LC83): isoform UXE1)
Substrates and products: the purified recombinant isoform UXE1 does not catalyze the interconversion of UDP-glucose and UDP-galactose; UDP-alpha-D-xylopyranose <=> UDP-beta-L-arabinopyranose; UDP-beta-L-arabinopyranose <=> UDP-alpha-D-xylopyranose
Cofactors: NAD+; NAD+ (each molecule of isoform UXE1 contains about one molecule of noncovalently bound NAD+)
Metals and ions: Mg2+ does not stimulate the activity of the recombinant isoform UXE1. Addition of NADH or NAD+ has no significant effect on activity
Activators (+): dithiothreitol; dithiothreitol (150% activity at 2 mM)
Inhibitors (-): UMP and EDTA do not inhibit the activity of the recombinant isoform UXE1; UDP (15% residual activity at 2 mM); UTP (54% residual activity at 2 mM)
KM: 1.4 mM for UDP-beta-L-arabinopyranose (pH 7.0, at 25°C); 1.8 mM for UDP-alpha-D-xylopyranose (pH 7.0, at 25°C)
kcat: 1.5 s-1 for UDP-beta-L-arabinopyranose (pH 7.0, at 25°C); 1.5 s-1 for UDP-alpha-D-xylopyranose (pH 7.0, at 25°C)
kcat/KM: 0.9 mM-1 s-1 for UDP-alpha-D-xylopyranose (pH 7.0, at 25°C); 1.1 mM-1 s-1 for UDP-beta-L-arabinopyranose (pH 7.0, at 25°C)
Expression: down-regulated (isoform UXE2 transcript abundance is moderate during the syncytial stage of endosperm development (2-6 days after pollination) but decreases to undetectable levels beyond 6 days after pollination); up-regulated (in developing barley endosperm, isoform UXE3 mRNA levels peak at a time when UDP-alpha-D-xylopyranose synthase transcripts also reach a maximum and when arabinoxylan biosynthesis is initiated); up-regulated (in developing barley endosperm, isoforms UXE1 mRNA levels peak at a time when UDP-alpha-D-xylopyranose synthase transcripts also reach a maximum and when arabinoxylan biosynthesis is initiated. Transcript levels for the UXE1 gene are about 4fold higher at 9 days after pollination than in the syncytial and cellularization stages)
Source tissue: endosperm
Molecular weight: 45000 Da (isoform UXE3, calculated from amino acid sequence); 47000 Da (isoform UXE1, calculated from amino acid sequence)
pH optimum: 7 (about pH 7.0)
Storage: 4°C, purified enzyme, at least 1 week, little or no loss of activity
Cloning: isoform UXE1 is expressed in Pichia pastoris
Purification: Ni-NTA column chromatography
Names used: UDP-alpha-D-xylose 4-epimerase; UXE1 (isoform); UXE2 (isoform); UXE3 (isoform)

Yin, S.; Kong, J. Transcriptome-guided discovery and functional characterization of two UDP-sugar 4-epimerase families involved in the biosynthesis of anti-tumor polysaccharides in Ornithogalum caudatum (2016), RSC Adv., 6, 37370-37384 .
Organisms: Albuca bracteata
Protein: A0A168GPQ3, A0A168GPR3 (A0A168GPQ3: UXE1; i.e. Albuca bracteata or Ornithogalum longebracteatum; A0A168GPR3: UXE2; i.e. Albuca bracteata or Ornithogalum longebracteatum)
Natural substrates and products: UDP-L-arabinose <=> UDP-D-xylose
Substrates and products: enzyme UXE, has strict substrate specificity and only catalyzes the interconversion of UDP-D-Xyl and UDP-L-Ara
Function: physiological function (the enzyme is involved in the biosynthesis of anti-tumor polysaccharides in Ornithogalum caudatum. Enzyme UXE also plays a key role in carbohydrate partitioning, plant growth and development. UXE is important in the composition of the sugar nucleotide pools)
Localisation: membrane (a type I membrane protein)
Source tissue: bulb (sterile)
Variants: generation of truncated enzyme for expression as soluble protein. The truncated recombinant enzyme is catalytically inactive
Subunits: x * 45400, about, sequence calculation; x * 46200, about, sequence calculation
pH optimum: 7 (assay at)
Temperature optimum: 30 °C (assay at)
pI: 6.93 (sequence calculation); 9.05 (sequence calculation)
Cloning: gene UXE1, transcriptome-guided search by transcriptome analysis of Ornithogalum caudatum unigenes, cloning, DNA and amino acid sequence determination and analysis, sequence comparisons and phylogenetic tree, recombinant expression of soluble His-tagged N-terminally truncated enzyme in Escherichia coli strain BL21(DE3) by coexpression with chaperones from plasmid pET28atOcUXE1 and chaperone plasmid pGro7, and pET28atOcUXE2 and another chaperone plasmid pKJE7. The recombinant expression in absence of chaperones results in misfolded enzyme in inclusion bodies, expression of full-length His-tagged enzyme is unsuccessful. The truncated recombinant enzyme is catalytically inactive; gene UXE2, transcriptome-guided search by transcriptome analysis of Ornithogalum caudatum unigenes, cloning, DNA and amino acid sequence determination and analysis, sequence comparisons and phylogenetic tree, recombinant expression of soluble His-tagged N-terminally truncated enzyme in Escherichia coli strain BL21(DE3) by coexpression with chaperones from plasmid pET28atOcUXE1 and chaperone plasmid pGro7, and pET28atOcUXE2 and another chaperone plasmid pKJE7. The recombinant expression in absence of chaperones results in misfolded enzyme in inclusion bodies, expression of full-length His-tagged enzyme is unsuccessful. The truncated recombinant enzyme is catalytically inactive
Purification: recombinant His-tagged truncated inactive enzyme from Escherichia coli strain BL21(DE3) by nickel affinity chromatography
Names used: UDP-xylose 4-epimerase; Uxe; UXE1; UXE2